Pathway: p-cumate degradation
Organism: Pseudomonas putida (strain ATCC 700007 / DSM 6899 / JCM 31910 / BCRC 17059 / LMG 24140 / F1)

Class: Aromatic compound metabolism

Sub-pathway: acetaldehyde and pyruvate from p-cumate
Step 2 of 7: 2,3-dihydroxy-2,3-dihydro-p-cumate dehydrogenase, gene cmtB (Pput_2895), UniProt A5W4G5, EC 1.3.1.58
  (2R,3S)-2,3-dihydroxy-2,3-dihydro-p-cumate + NAD(+) = 2,3-dihydroxy-p-cumate + NADH + H(+) [RHEA:23772]
Step 7 of 7: 4-hydroxy-2-oxovalerate aldolase 2, gene cmtG (Pput_2888), UniProt Q51983, EC 4.1.3.39
  (S)-4-hydroxy-2-oxopentanoate = acetaldehyde + pyruvate [RHEA:22624]
